Chlorphenoxamine (INN)
KEGG drug D07198

Properties:
  Formula: C18H22ClNO
  Exact mass: 303.1390
  Mol weight: 303.82

Efficacy:
  Antiallergic, H1 receptor antagonist

Targets:
  HRH1

Pathways of the targets:
  Calcium signaling pathway (hsa04020)
  Neuroactive ligand-receptor interaction (hsa04080)

Interactions:
  Drug interaction

Class:
  Anti-allergic agent
  DG01557  Histamine receptor antagonist
  DG01482  Histamine receptor H1 antagonist

Classification:
  Anatomical Therapeutic Chemical (ATC) classification > D DERMATOLOGICALS > D04 ANTIPRURITICS, INCL. ANTIHISTAMINES, ANESTHETICS, ETC. > D04A ANTIPRURITICS, INCL. ANTIHISTAMINES, ANESTHETICS, ETC. > D04AA Antihistamines for topical use > D04AA34 Chlorphenoxamine
  Anatomical Therapeutic Chemical (ATC) classification > R RESPIRATORY SYSTEM > R06 ANTIHISTAMINES FOR SYSTEMIC USE > R06A ANTIHISTAMINES FOR SYSTEMIC USE > R06AA Aminoalkyl ethers > R06AA06 Chlorphenoxamine
  Drug groups > Anti-allergic agent > DG01557  Histamine receptor antagonist > DG01482  Histamine receptor H1 antagonist > DG00391  Chlorphenoxamine
  Target-based classification of drugs > G Protein-coupled receptors > Rhodopsin family > Histamine > HRH1

Comment:
  Diphenhydramine derivative
  ATC code: D04AA34 R06AA06
  Chemical structure group: DG00391

Cross-references:
  CAS: 77-38-3
  PubChem: 51091536
  LigandBox: D07198
  J-GLOBAL: J4.200E
